PDGF-AA (Platelet-derived growth factor AA)
Signalling relations curated in SPIKE. Organism: Homo sapiens.
Homodimer of the PDGFA subunit

- Complex with members: PDGFA